A biosynthetic gene cluster
Organism: Streptomyces sp. MA37 (NCBI taxon 1400207)
Biosynthetic class: NRPS, Type I; other ('Alkaloid')
Locus: KM514925.1, positions 1-38533
Annotation: completeness unknown, quality questionable.

Genes, in cluster order
- AIZ66866.1: iron transporter FeoB like protein
- AIZ66867.1: MFS transporter like protein. predicted role: transport
- AIZ66868.1: nitrate reductase like protein. predicted role: biosynthetic, additional
- AIZ66869.1: putative nitrate reductase
- AIZ66870.1: putative nitrate reductase
- AIZ66871.1: putative nitrate reductase
- AIZ66872.1: hypothetical protein
- AIZ66873.1: putative cyclic nucleotide-binding protein
- AIZ66874.1: putative terpene synthase. predicted role: biosynthetic; domains Terpene_synth_C
- AIZ66875.1: putative SAM-dependent methlyltransferase. predicted role: biosynthetic, additional; domain order oMT
- lgnA (AIZ66876.1): putative thioesterase. predicted role: biosynthetic, additional; domain order Thioesterase
- lgnB (AIZ66877.1): nonribosomal peptide synthetase. predicted role: biosynthetic; domain order AMP-binding - PCP
- lgnC (AIZ66878.1): FAD-dependent monooxygenase. predicted role: other
- lgnD (AIZ66879.1): nonribosomal peptide synthetase. predicted role: biosynthetic; domain order Condensation_Starter - PCP - Condensation_DCL - AMP-binding - PCP - Thioesterase
- AIZ66880.1: putative hydrolase. predicted role: biosynthetic, additional
- AIZ66881.1: putative glycoside hydrolase
- AIZ66882.1: putative hippurate hydrolase. predicted role: biosynthetic, additional
- AIZ66883.1: pRNase III regulator YmdB like protein
- AIZ66884.1: hypothetical protein
- AIZ66885.1: putative urate oxidase
- AIZ66886.1: putative monooxygenase. predicted role: biosynthetic, additional
- AIZ66887.1: hypothetical protein. predicted role: transport
- AIZ66888.1: putative taurine catabolism dioxygenase. predicted role: biosynthetic, additional; domain order TauD
- AIZ66889.1: hypothetical protein
- AIZ66890.1: putative glycine amidinotransferase

References: PMID 35013184, doi:10.1002/anie.201502902

This cluster makes Legonmycin A, Legonmycin B, Legonindolizine A, Legonindolizine B (MIBiG BGC0002666).

Compounds
- Legonmycin A: C13H20N2O3, 252.1474 Da; SMILES CC1=C(N2CCCC2(C1=O)O)NC(=O)CC(C)C; structure evidence: NMR [doi:10.1002/anie.201502902]; database ids pubchem:139585189, npatlas:NPA007477
- Legonmycin B: C14H22N2O3, 266.1630 Da; SMILES CC1=C(NC(=O)CCC(C)C)N2CCCC2(O)C1=O; structure evidence: MS/MS [doi:10.1002/anie.201502902]; database ids pubchem:156583135, npatlas:NPA032572
- Legonindolizine A: C14H20N2O3, 264.1474 Da; SMILES CC1=C(NC(CC(C)C)=O)C(N2CCCC2=C1O)=O; structure evidence: NMR [doi:10.1002/anie.201502902]; MS/MS [doi:10.1002/anie.201502902]
- Legonindolizine B: C15H22N2O3, 278.1630 Da; SMILES CC1=C(NC(CCC(C)C)=O)C(N2CCCC2=C1O)=O; structure evidence: NMR [doi:10.1002/anie.201502902]; database ids pubchem:163184310